Regulon: LtbR regulon
Organism: Beutenbergia cavernae DSM 12333
Source: RegPrecise 3
Regulator type: Transcription factor
Regulation mode: repressor
Size: 6 genes in 3 operons
Method: comparative genomics reconstruction; positions are relative to the first gene's start codon
Biological process: Leucine biosynthesis
Regulator family: IclR
Regulator locus tag: Bcav_1572
Regulog: LtbR - Micrococcineae

Regulated operons:
- ilvB-ilvN-ilvC. Site: GGTCCCAGGATGCGAGACG at -222 (score 4.9). Genes: ilvB (Bcav_1408): Acetolactate synthase large subunit (EC 2.2.1.6); ilvN (Bcav_1409): Acetolactate synthase small subunit (EC 2.2.1.6); ilvC (Bcav_1410): Ketol-acid reductoisomerase (EC 1.1.1.86).
- ltbR. Site: CGTCTCATGGTGCGAGACG at -32 (score 5.7). Genes: ltbR (Bcav_1572): Leucine and tryptophan biosynthesis transcriptional regulator LtbR, IclR family.
- leuC-leuD. Site: CGTCTCGCACCATGAGACG at -89 (score 5.7). Genes: leuC (Bcav_1573): 3-isopropylmalate dehydratase large subunit (EC 4.2.1.33); leuD (Bcav_1574): 3-isopropylmalate dehydratase small subunit (EC 4.2.1.33).
